microRNA: hsa-miR-1208
Species: Homo sapiens
Database: miRTarBase
Content: experimentally tested microRNA to target interactions; genes are those of the organism named

Weak evidence from HITS-CLIP, PMID 19536157 (4):
CCBE1, EPRS1, FSTL1, SH2D1A

Weak evidence from HITS-CLIP, PMID 21572407 (1):
DNAJB13

Weak evidence from HITS-CLIP, PMID 23313552 (2):
CD164 FYN

Weak evidence from HITS-CLIP, PMID 23824327 (18):
- ZNF554 (zinc finger protein 554)
- ZIC4 (Zic family zinc finger 4)
- CCDC39 (coiled-coil domain 39 molecular ruler complex subunit)
- LRCH3 (leucine rich repeats and calponin homology domain containing 3)
- CCDC137 (coiled-coil domain containing 137)
- PIGP (phosphatidylinositol glycan anchor biosynthesis class P)
- ZNF621 (zinc finger protein 621)
- RHOBTB3 (Rho related BTB domain containing 3)
- VPS8 (VPS8 subunit of CORVET complex)
- FBXL20 (F-box and leucine rich repeat protein 20)
- STYK1 (STY kinase 1)
- HYCC2 (hyccin PI4KA lipid kinase complex subunit 2)
- NFATC2 (nuclear factor of activated T cells 2)
- SNW1 (SNW domain containing 1)
- LRIF1 (ligand dependent nuclear receptor interacting factor 1)
- GABRB1 (gamma-aminobutyric acid type A receptor subunit beta1)
- SALL1 (spalt like transcription factor 1)
- EXO5 (exonuclease 5)

Weak evidence from HITS-CLIP, PMID 24906430 (1):
ABL2

Weak evidence from HITS-CLIP, PMID 27418678 (3):
MIEF1, PSPH, TSPAN31

Weak evidence from HITS-CLIP, PMID 28735896 (1):
TMEM132B

Weak evidence from PAR-CLIP, PMID 20371350 (5):
- AMACR (alpha-methylacyl-CoA racemase)
- KIAA0232 (KIAA0232)
- OPHN1 (oligophrenin 1)
- PRAMEF1 (PRAME family member 1)
- SRSF2 (serine and arginine rich splicing factor 2)

Weak evidence from PAR-CLIP, PMID 21572407 (4):
- ADORA2B (adenosine A2b receptor)
- EPM2AIP1 (EPM2A interacting protein 1)
- NUCKS1 (nuclear casein kinase and cyclin dependent kinase substrate 1)
- ZNF543 (zinc finger protein 543)

Weak evidence from PAR-CLIP, PMID 22012620 (5):
IYD, MAPK14, NEURL1B, NRL, TMEM67

Weak evidence from PAR-CLIP, PMID 22100165 (2):
ESF1 OSMR

Weak evidence from PAR-CLIP, PMID 23446348 (3):
- EFCAB11 (EF-hand calcium binding domain 11)
- HSPA4L (heat shock protein family A (Hsp70) member 4 like)
- IVD (isovaleryl-CoA dehydrogenase)

Weak evidence from PAR-CLIP, PMID 23592263 (6):
ABCD2, ARL6IP1, CALM3, SET, TSR1, YY1

Weak evidence from PAR-CLIP, PMID 24398324 (4):
CSNK1G1 PCSK9 XBP1P1 ZNF788P

Weak evidence from PAR-CLIP, PMID 26701625 (4):
- CXCL8 (C-X-C motif chemokine ligand 8)
- DOT1L (DOT1 like histone lysine methyltransferase)
- NUMA1 (nuclear mitotic apparatus protein 1)
- TRIR (telomerase RNA component interacting RNase)

Weak evidence from PAR-CLIP, PMID 27292025 (3):
- AIDA (axin interactor, dorsalization associated)
- DCP1A (decapping mRNA 1A)
- PUS10 (pseudouridine synthase 10)
